zorubicin
Homo sapiens, Comparative Toxicogenomics Database, MeSH C002205

Interactions in context:
- XIAP protein results in increased susceptibility to zorubicin (PMID 10815900)
